Rap guanine nucleotide exchange factor 2 (RAPGEF2, UniProt Q9Y4G8)

Organism: Homo sapiens

Function
Guanine nucleotide exchange factor (GEF) for Rap1A, Rap1B and Rap2B GTPases. Does not interact with cAMP or cGMP

Reactions it takes part in
cAMP + Rap guanine nucleotide exchange factor 2 => Rap guanine nucleotide exchange factor 2 with cAMP